PTK6
Organism: Homo sapiens
Modification: phosphorylation
Protein name: Protein-tyrosine kinase 6

Substrates and sites (the sources may list a subunit or partner of the modifying enzyme):
- AKT1: Tyr315 [HPRD, PhosphoSite, SIGNOR; PMID 15994200, 20606012]; Tyr326 [HPRD, PhosphoSite, SIGNOR; PMID 20606012]
- ARAP1: Tyr231 [HPRD, PhosphoSite, RLIMS-P, SIGNOR, phosphoELM; PMID 20554524]
- ARHGAP35: Tyr1105 [REACH, Sparser, dbPTM; PMID 25136583, 15592455, 17389395, 18083107, 18829532, 19534553, 19690332]
- ARHGAP5: Tyr1109 [PhosphoSite, SIGNOR; PMID 18829532]
- BCAR1: Tyr165 [PhosphoSite, REACH, SIGNOR, Sparser; PMID 22084245, 25938342, 33391524]; Tyr211 [HPRD, PhosphoSite, phosphoELM]; Tyr664 [PhosphoSite, SIGNOR; PMID 22084245]; Tyr710 [HPRD, PhosphoSite, phosphoELM]
- CTNNB1: Tyr64 [PhosphoSite, REACH, SIGNOR, Sparser, dbPTM; PMID 20026641]; Tyr142 [HPRD, PhosphoSite, REACH, RLIMS-P, SIGNOR, Sparser, dbPTM, phosphoELM; PMID 20026641, 22264731, 23398121, 12640114]; Tyr331 [PhosphoSite, REACH, SIGNOR, Sparser, dbPTM; PMID 20026641]; Tyr333 [PhosphoSite, REACH, SIGNOR, Sparser; PMID 20026641]
- DOK1: Tyr362 [REACH, RLIMS-P, SIGNOR; PMID 24523872]
- EPS8: Tyr498 [REACH, SIGNOR; PMID 27738316, 28214294]; Tyr525 [REACH, SIGNOR; PMID 28214294]; Tyr535 [SIGNOR; PMID 28214294]
- KHDRBS1: Tyr435 [HPRD, KEA, PhosphoSite, SIGNOR, dbPTM; PMID 16179349]; Tyr440 [HPRD, KEA, PhosphoSite, SIGNOR, Sparser; PMID 16179349, 22124844]; Tyr443 [HPRD, KEA, PhosphoSite, SIGNOR; PMID 16179349]
- PTK2: Tyr861 [REACH, RLIMS-P, SIGNOR, Sparser; PMID 23027128, 23398121, 25098269]
- PTK6: Tyr114 [KEA; PMID 18691976]; Ser159 [KEA; PMID 18691976]; Tyr342 [HPRD, KEA, PhosphoSite, RLIMS-P, Reactome, SIGNOR, phosphoELM; PMID 12121988, 23027128, 23497344]; Tyr351 [KEA; PMID 12121988]; Ser446 [KEA; PMID 18691976]; Tyr447 [HPRD, KEA, PhosphoSite, SIGNOR, phosphoELM; PMID 12121988, 17016520, 17389395]
- PXN: Tyr31 [HPRD, KEA, PhosphoNetworks, PhosphoSite, REACH, Sparser, dbPTM, phosphoELM; PMID 10823820, 11774284, 12408869, 15107421, 15572663, 15817476, 16254239, 7537852, 19439179, 19534553]; Tyr118 [HPRD, KEA, PhosphoNetworks, PhosphoSite, REACH, Sparser, dbPTM, phosphoELM; PMID 11774284, 15107421, 15572663, 15592455, 15817476, 16094384, 16254239, 7537852, 7615549, 19439179, 15951569, 16212419, 17081983, 17389395, 18083107, 19534553]
- STAP2: Tyr250 [HPRD, PhosphoSite, RLIMS-P, SIGNOR, Sparser, dbPTM, phosphoELM; PMID 19393627, 29914167, 12540842]
- STAT3: Tyr705 [HPRD, PhosphoSite, REACH, SIGNOR, Sparser, dbPTM, phosphoELM; PMID 26247733, 33391524, 12763138, 15592455, 15951569, 16568091, 17389395, 18083107, 18234692, 19534553, 7701321]
- STAT5B: Tyr699 [HPRD, PhosphoSite, REACH, RLIMS-P, SIGNOR, Sparser, phosphoELM; PMID 17997837, 33391524]